Type: protein
Organism: Homo sapiens

Curated causal relations that act on it:
- CCK (Cholecystokinin) up-regulates [this protein] by binding.
  Evidence (PMID 10368033; Homo sapiens): Cck8 interacts with nanomolar affinities with two different receptors designated cck-a and cck-b
- GAST (Gastrin) up-regulates [this protein] by binding.
  Evidence (PMID 10368033; Homo sapiens, brain): A segment of five amino acids in the second extracellular loop of the cck-b receptor was shown to be essential for the high affinity of the natural peptide agonits, gastrin,
- Sincalide (small molecule) up-regulates the activity of [this protein] by chemical activation.
  Evidence (PMID 31160049; Homo sapiens, HEK-293A cell; Ligand-GPCR dataset): Here we systematically quantified ligand-induced interactions between 148 GPCRs and all 11 unique G alpha subunit C-termini. For each receptor, we probed chimeric G alpha subunit activation via a transforming growth factor-alpha (TGF alpha) shedding response in HEK293 cells lacking endogenous Gq/11- and G12/13- signaling.   We defined positive coupling if any member of the subfamily scored LogRAi ≥ -1 and negative coupling if all of the members scored LogRAi < -1 (Figure 3A-B). ROC analysis gives AUC = 0.78 (Figure S4A) when considering high-confidence known coupling data and suggested a threshold of LogRAi ≥ -1.0 for defining true couplings.   The score associated to this interaction has a LogRAi ≥ -1.0.

Regulated entity: CCKBR
Identifier: P32239
Protein name: Gastrin/cholecystokinin type B receptor